14 kDa phosphohistidine phosphatase (gene PHPT1, UniProt Q9NRX4, HMDBP11578); also called Phosphohistidine phosphatase 1, Protein janus-A homolog

Organism: Homo sapiens
Type: enzyme
EC: 3.9.1.3
Location: Cytoplasm
General function: Involved in phosphohistidine phosphatase activity
Specific function: Exhibits phosphohistidine phosphatase activity.
Domains: Ocnus (PF05005)

Reactions:
reaction R00118 (experimental data)
reaction R00872 (experimental data)
reaction R02706 (experimental data)

Associated metabolites:
N-Acetyl-D-mannosamine 6-phosphate; N-Acetylmannosamine; D-Fructose; Beta-D-Fructose 2-phosphate; N1-(alpha-D-ribosyl)-5,6-dimethyl-benzimidazole; 5-Amino-6-ribitylamino uracil; Thiamine monophosphate; Thiamine; 5-Amino-6-(5'-phosphoribitylamino)uracil; N1-(5-Phospho-a-D-ribosyl)-5,6-dimethylbenzimidazole; NADP; Water; Phosphate; NAD; Phosphohistidine

Pathways:
Fructose and mannose metabolism (map00051); Fructose and mannose metabolism (map00051); Fructose intolerance, hereditary (SMP00725); Fructosuria (SMP00561)

Gene Ontology:
Biological process: regulation of actin cytoskeleton reorganization; peptidyl-histidine dephosphorylation; negative regulation of lyase activity; negative regulation of ATP citrate synthase activity; positive regulation of cell motility; negative regulation of T cell receptor signaling pathway
Cellular component: cytosol
Molecular function: phosphohistidine phosphatase activity; phosphoprotein phosphatase activity; calcium channel inhibitor activity

References:
PMID 15489334, PMID 10931946, PMID 11230166, PMID 15164053, PMID 19534553, PMID 12383260, PMID 11342225, PMID 16219293, PMID 16990267, PMID 18991813